MNXR107621: long-chain-aldehyde:NADP+ oxidoreductase (acyl-CoA-forming)

Reaction: a long-chain fatty acyl-CoA (MNXM146118) + NADPH (MNXM738702) = NADP(+) (MNXM5) + an n-alkanal (MNXM726972) + CoA (MNXM727276)
Not balanced or not checked.
Compounds:
- a long-chain fatty acyl-CoA (MNXM146118; chebi:83139), C22H31N7O17P3S*, charge -4, SMILES [*]C(=O)SCCNC(=O)CCNC(=O)[C@H](O)C(C)(C)COP(=O)([O-])OP(=O)([O-])OC[C@H]1O[C@@H](N2C=NC3=C2N=CN=C3N)[C@H](O)[C@@H]1OP(=O)([O-])[O-]
- NADPH (MNXM738702; chebi:57783), C21H26N7O17P3, charge -4, SMILES NC(=O)C1=CN([C@@H]2O[C@H](COP(=O)([O-])OP(=O)([O-])OC[C@H]3O[C@@H](N4C=NC5=C4N=CN=C5N)[C@H](OP(=O)([O-])[O-])[C@@H]3O)[C@@H](O)[C@H]2O)C=CC1
- NADP(+) (MNXM5; chebi:58349), C21H25N7O17P3, charge -3, SMILES NC(=O)C1=CC=C[N+]([C@@H]2O[C@H](COP(=O)([O-])OP(=O)([O-])OC[C@H]3O[C@@H](N4C=NC5=C4N=CN=C5N)[C@H](OP(=O)([O-])[O-])[C@@H]3O)[C@@H](O)[C@H]2O)=C1
- an n-alkanal (MNXM726972; chebi:12834), C3H5O*, charge 0, SMILES [*]CCC=O
- CoA (MNXM727276; chebi:57287), C21H32N7O16P3S, charge -4, SMILES CC(C)(COP(=O)([O-])OP(=O)([O-])OC[C@H]1O[C@@H](N2C=NC3=C2N=CN=C3N)[C@H](O)[C@@H]1OP(=O)([O-])[O-])[C@@H](O)C(=O)NCCC(=O)NCCS
EC numbers: 1.2.1.50 (long-chain-fatty-acyl-CoA reductase)

The same reaction in each source database:
- KEGG R02620 (long-chain-aldehyde:NADP+ oxidoreductase (acyl-CoA-forming)): Long-chain aldehyde + CoA + NADP+ <=> Long-chain acyl-CoA + NADPH + H+
